MNXR134631: NADPH:oxygen oxidoreductase

Reaction: (1S,4S)-dihydrocarvone (MNXM1864) = (3S,6R)-6-isopropenyl-3-methyloxepan-2-one (MNXM5373)
Not balanced or not checked.
EC numbers: 1.14.13.105 (monocyclic monoterpene ketone monooxygenase)

The same reaction in each source database:
- ModelSEED rxn04255 (NADPH:oxygen oxidoreductase; R06389): (1S,4S)-Dihydrocarvone = (3S,6S)-6-Isopropenyl-3-methyl-2-oxo-oxepanone
